(19Z,22Z,25Z,28Z,31Z)-tetratriacontapentaenoyl-CoA + malonyl-CoA + H(+) = 3-oxo-(21Z,24Z,27Z,30Z,33Z)-hexatriacontapentaenoyl-CoA + CO2 + CoA
Rhea reaction RHEA:36871

Participants:
- (19Z,22Z,25Z,28Z,31Z)-tetratriacontapentaenoyl-CoA [(19Z,22Z,25Z,28Z,31Z)-tetratriacontapentaenoyl-CoA(4−)]: CHEBI:74260; formula C55H88N7O17P3S, charge -4; SMILES CC/C=C\C/C=C\C/C=C\C/C=C\C/C=C\CCCCCCCCCCCCCCCCCC(=O)SCCNC(=O)CCNC(=O)[C@H](O)C(C)(C)COP(=O)([O-])OP(=O)([O-])OC[C@H]1O[C@@H](n2cnc3c(N)ncnc32)[C@H](O)[C@@H]1OP(=O)([O-])[O-]
- malonyl-CoA [malonyl-CoA(5−)]: CHEBI:57384; formula C24H33N7O19P3S, charge -5; SMILES CC(C)(COP(=O)([O-])OP(=O)([O-])OC[C@H]1O[C@@H](n2cnc3c(N)ncnc32)[C@H](O)[C@@H]1OP(=O)([O-])[O-])[C@@H](O)C(=O)NCCC(=O)NCCSC(=O)CC(=O)[O-]
- H(+) [hydron]: CHEBI:15378; formula H, charge 1; SMILES [H+]
- 3-oxo-(21Z,24Z,27Z,30Z,33Z)-hexatriacontapentaenoyl-CoA [(21Z,24Z,27Z,30Z,33Z)-3-oxohexatriacontapentaenoyl-CoA(4−)]: CHEBI:74261; formula C57H90N7O18P3S, charge -4; SMILES CC/C=C\C/C=C\C/C=C\C/C=C\C/C=C\CCCCCCCCCCCCCCCCCC(=O)CC(=O)SCCNC(=O)CCNC(=O)[C@H](O)C(C)(C)COP(=O)([O-])OP(=O)([O-])OC[C@H]1O[C@@H](n2cnc3c(N)ncnc32)[C@H](O)[C@@H]1OP(=O)([O-])[O-]
- CO2 [carbon dioxide]: CHEBI:16526; formula CO2, charge 0; SMILES O=C=O
- CoA [coenzyme A(4−)]: CHEBI:57287; formula C21H32N7O16P3S, charge -4; SMILES CC(C)(COP(=O)([O-])OP(=O)([O-])OC[C@H]1O[C@@H](n2cnc3c(N)ncnc32)[C@H](O)[C@@H]1OP(=O)([O-])[O-])[C@@H](O)C(=O)NCCC(=O)NCCS
Reaction SMILES (left to right): CC/C=C\C/C=C\C/C=C\C/C=C\C/C=C\CCCCCCCCCCCCCCCCCC(=O)SCCNC(=O)CCNC(=O)[C@H](O)C(C)(C)COP(=O)([O-])OP(=O)([O-])OC[C@H]1O[C@@H](N2C=NC3=C2N=CN=C3N)[C@H](O)[C@@H]1OP(=O)([O-])[O-].CC(C)(COP(=O)([O-])OP(=O)([O-])OC[C@H]1O[C@@H](N2C=NC3=C2N=CN=C3N)[C@H](O)[C@@H]1OP(=O)([O-])[O-])[C@@H](O)C(=O)NCCC(=O)NCCSC(=O)CC(=O)[O-].[H+]>>CC/C=C\C/C=C\C/C=C\C/C=C\C/C=C\CCCCCCCCCCCCCCCCCC(=O)CC(=O)SCCNC(=O)CCNC(=O)[C@H](O)C(C)(C)COP(=O)([O-])OP(=O)([O-])OC[C@H]1O[C@@H](N2C=NC3=C2N=CN=C3N)[C@H](O)[C@@H]1OP(=O)([O-])[O-].O=C=O.CC(C)(COP(=O)([O-])OP(=O)([O-])OC[C@H]1O[C@@H](N2C=NC3=C2N=CN=C3N)[C@H](O)[C@@H]1OP(=O)([O-])[O-])[C@@H](O)C(=O)NCCC(=O)NCCS
Status: approved, chemically balanced.
Gene Ontology function: GO:0009922 fatty acid elongase activity
Specific form of: a very-long-chain acyl-CoA + malonyl-CoA + H(+) = a very-long-chain 3-oxoacyl-CoA + CO2 + CoA (RHEA:32727)

Enzymes curated in Swiss-Prot (4 proteins, 4 organisms):
- Mus musculus (Mouse): Elovl4, Very long chain fatty acid elongase 4 (Q9EQC4; physiological direction left-to-right; experimental; PMID:23509295)
- Homo sapiens (Human): ELOVL4, Very long chain fatty acid elongase 4 (Q9GZR5; physiological direction left-to-right; by similarity)
- Macaca fascicularis (Crab-eating macaque) (Cynomolgus monkey): ELOVL4, Very long chain fatty acid elongase 4 (Q95K73; physiological direction left-to-right; by similarity)
- Macaca mulatta (Rhesus macaque): ELOVL4, Very long chain fatty acid elongase 4 (Q3S8M4; physiological direction left-to-right; by similarity)

Literature: PMID:18728184
